# C1y-C1y:O2x+*-*+O2x:C1y+O1a-C1y+O1a; O1a-O2x:*-C1y:C1b-C1x; O2x-O1a:C1y-*:C1y-C1y
KEGG reaction class RC02247 (atom-type changes at the reaction centre, the different atoms and the matched atoms)

Substrate-product pairs
beta-D-Ribopyranose / beta-D-Ribofuranose

Reactions
beta-D-Ribopyranose <=> beta-D-Ribofuranose (R08247)

Orthologs
D-ribose pyranase [EC:5.4.99.62] (K06726)
